Immune cells cause liver injury or exert an anti-HBV infection effect in chronic hepatitis B through the CXCL10–CXCR3 axis
The Dual Role of IP-10/CXCL10 in Liver Injury: From Pathogenic Mediator to Clinical Biomarker and Therapeutic Target. Jiezuan Yang, et al. Drug Des Devel Ther. 2026;20(NA). PMC13010174, F2

Immune cells cause liver injury or exert an anti-HBV infection effect in chronic hepatitis B through the CXCL10–CXCR3 axis. In CHB, IFN-γ, TNF-α, and IRF-1 promote CXCL10 expression at the transcriptional level in hepatocytes, HSCs, and biliary epithelial cells by activating the JAK/STAT and NF-κB signaling pathways. CXCL10-positive cells recruit CXCR3-positive immune cells, including CTLs, NK cells, and monocytes, which express effector molecules such as granzyme, perforin, and components of the Fas/FasL pathway. This leads to liver injury, infection persistence, or HBV clearance, depending on immune homeostasis, and may involve additional signaling pathways. Additionally, IFN-γ and TNF-α secreted by activated T cells in hepatitis B patients stimulate liver cells to secrete CXCL10

Automatic matches of the figure's words to Homo sapiens gene names (unchecked): TNF, CXCL10, FAS, CXCR3
